MNXR135489: acetyl-CoA:heparan-alpha-D-glucosaminide N-acetyltransferase

Reaction: acetyl-CoA = CoA
Not balanced or not checked.
Compounds:
- acetyl-CoA (MNXM1104266; chebi:57288), C23H34N7O17P3S, charge -4, SMILES CC(=O)SCCNC(=O)CCNC(=O)[C@H](O)C(C)(C)COP(=O)([O-])OP(=O)([O-])OC[C@H]1O[C@@H](N2C=NC3=C2N=CN=C3N)[C@H](O)[C@@H]1OP(=O)([O-])[O-]
- CoA (MNXM727276; chebi:57287), C21H32N7O16P3S, charge -4, SMILES CC(C)(COP(=O)([O-])OP(=O)([O-])OC[C@H]1O[C@@H](N2C=NC3=C2N=CN=C3N)[C@H](O)[C@@H]1OP(=O)([O-])[O-])[C@@H](O)C(=O)NCCC(=O)NCCS
EC numbers: 2.3.1.78 (heparan-alpha-glucosaminide N-acetyltransferase); 2.3.1.79 (maltose O-acetyltransferase)

The same reaction in each source database:
- ModelSEED rxn07090 (acetyl-CoA:heparan-alpha-D-glucosaminide N-acetyltransferase): Acetyl-CoA = CoA
